The Amyloid β-Protein Peptide (AβPP) Family (TC 1.C.50)

Transporter Classification Database family. Class 1: Channels/Pores; subclass 1.C: Pore-Forming Toxins (Proteins and Peptides). Superfamily: Protease Inhibitor-like (PI-l) Superfamily.

The AβP, associated with Alzheimer’s disease in humans, can be degraded to peptides, several of which can form oligomeric cation-selective peptide channels. For example, AβP-(25-35) and AβP-(1-40) form cation-selective channels; AβP-(1-42) forms slightly cation-selective channels, permeable to K+, Na+, Cl-, Mg2+ and Ca2+, and AβP-(25-35) forms voltage-dependent cation-selective channels (Kourie and Shorthouse, 2000). On the other hand, Bode et al. 2016 concluded that only Abeta(1-42), not Abeta(1-40), contains unique structural features that facilitate membrane insertion and channel formation, aligning ion channel formation with the differential neurotoxic effect of Abeta(1-40) and Abeta(1-42) in AD. Aβ peptide oligomers may be able to form transmembrane α-helix bundles that provide feasible pathways for Ca2+ transport (Ngo et al. 2019). In fact, any amyloid-forming protein may have the potential to form pores. Oligomerization and the alpha-TM helix to beta-TM strands transition on lipid rafts seem to be the common key events (Venko et al. 2021). The amyloid precursor protein C99 fragment modulates voltage-gated potassium channels (Manville and Abbott 2021).

β-amyloid channels are formed dynamically (Jang et al., 2007). Truncated beta-amyloid peptide channels provide an alternative mechanism for Alzheimer's Disease and Down syndrome (Jang et al., 2010). Amyloid-beta membrane binding and permeabilization are distinct processes influenced separately by membrane charge and fluidity (Wong et al., 2009). Interestingly, the monomer of Ass1-42 activates type-1 insulin-like growth factor receptors and enhances glucose uptake in neurons and peripheral cells by promoting the translocation of the Glut3 glucose transporter from the cytosol to the plasma membrane (Giuffrida et al. 2015). Amyloid-beta also regulates connexin 43 (TC# 1.A.24.1.1) trafficking in cultured primary astrocytes (Maulik et al. 2020). How lipids and their inhomogeneous distributions regulate the structures and functions of antimicrobial peptides as well as Alzheimer's amyloid beta-protein, and how TMS-TMS and membrane protein-protein interactions are modulated by lipids have been discussed (Matsuzaki 2022). The structure of tyrosine-10 favors ionic conductance of Alzheimer's disease-associated full-length amyloid-β channels (Karkisaval et al. 2024).

Two schools of thought explain amyloid toxicity: the first favors membrane destabilization by intermediate-to-large amyloid oligomers, with consequent thinning and non-specific ion leakage; the second favors ion-specific permeable channels lined by small amyloid oligomers. Published results currently support both mechanisms. However, the amyloid (Abeta) peptide has been shown to form a U-shaped 'beta-strand-turn-beta-strand' structure. Modeling based on small Abeta oligomers containing extramembranous N-termini predicts channels with shapes and dimensions consistent with experimentally derived channel structures (Zheng et al., 2008), supporting the hypothesis that small Abeta oligomers form ion channels. For both the Aβ40 and Aβ42 peptides, the abundance of oligomers in the tetramer to 13-mer range contributes positively to both pore formation and cytotoxicity, while monomers, dimers, trimers, and the largest oligomers (>210 kDa) were negatively correlated to both phenomena (Prangkio et al. 2012).

The ion channel mechanism for Alzheimer's disease pathophysiology wherein small β-amyloid (Aβ) oligomers insert into the cell membrane, forming toxic ion channels and destabilizing the cellular ionic homeostasis is favored. Amyloid oligomers consist of double-layered β-sheets where each monomer folds into β-strand-turn-β-strand, and the monomers are stacked atop each other, forming β-barrel channels. The subunits appear mobile, allowing unregulated, hence toxic, ion flux (Jang et al., 2010).

In Alzheimer's disease, calcium permeability through cellular membranes appears to underlie neuronal cell death, and calcium permeability involves toxic ion channels. Jang et al., (2009) modeled Alzheimer's disease ion channels of different sizes (12-mer to 36-mer) in the lipid bilayer using molecular dynamics simulations. Abeta channels consist of a U-shaped beta-strand-turn-beta-strand motif. Beta-sheet channels break into loosely associated mobile beta-sheet subunits. The preferred channel sizes are made of 16- to 24-mer subunits. Mobile subunits were also observed for beta-sheet channels formed by cytolytic PG-1 beta-hairpins (1.C.33.1.9). Toxic ion channels formed by beta-sheets spontaneously break into loosely interacting dynamic units that associate and dissociate leading to toxic ionic fluxes.

Secretases generate amyloid β-peptides which cause Alzheimer's disease (Steiner et al., 2006). The α-secretase complex, consisting of four proteins, catalyzes intramembranous proteolysis. The complex is a spherical transmembrane particle with an interior chamber that accommodates its catalytic residues and the substrate protein. Two potential exit sites have been visualized by electron microscopy (Steiner et al., 2006). Homodimerization of the peptide, C99, protects it from cleavage within the transmembrane helix by gamma-secretase (Winkler et al. 2015). Amyloid precursor protein (APP) associates with tropomyosin receptor kinase A (TrkA) via their transmembrane regions, and this association is regulated by cell death-promoting agents (Canu et al. 2017).

Alzheimer's disease (AD) associated peptide, amyloid beta (Abeta), may have the potential to non-specifically solubilize or permeabilize membranes, and it exhibits detergent and pore-forming properties. Damage to the membrane or integrity of synaptic vesicles could compromise their functions. The intact synaptic vesicle could be a direct site of attack by Abeta(1-42) (Aβ42) in AD pathology, but Allen & Chiu (2008) could not provide evidence for this postulate. The amyloid precursor protein has a flexible TMS and binds cholesterol (Barrett et al. 2012). Aβ40 aggregates into amyloid fibrils, whereas Aβ42 assembles into oligomers that insert into lipid bilayers, β-barrel pore-forming Aβ42 oligomers (βPFOsAβ42) (Serra-Batiste et al. 2016). Aβ42 has a more prominent role in AD than Aβ40, the higher propensity of Aβ42 to form βPFOs may explain this difference in AD.

Toxic amyloid beta oligomers (AbetaOs) accumulate in Alzheimer's disease (AD) and in animal models of AD. Their structures are heterogeneous, and they are found in both intracellular and extracellular sites. When given to CNS cultures or injected ICV into primates, AbetaOs cause impaired synaptic plasticity, loss of memory, tau hyperphosphorylation and tangle formation, synapse elimination, oxidative and ER stress, inflammatory microglial activation, and selective nerve cell death. Memory loss and pathology in transgenic models are prevented by AbetaO antibodies, while Aducanumab, an antibody that targets AbetaOs as well as fibrillar Abeta, has provided cognitive benefit to humans in early clinical trials (DiChiara et al. 2017). AbetaOs are widely thought to be the major toxic form of Abeta. Findings are consistent with the hypothesis that AbetaOs act as neurotoxins because they attach to particular membrane protein docks containing Na/K ATPase-alpha3, where they inhibit ATPase activity and pathologically restructure dock composition and topology in a manner leading to excessive Ca++ build-up (DiChiara et al. 2017).

Amphipathic peptides can cause biological membranes to leak either by dissolving their lipid content via a detergent-like mechanism or by forming pores on the membrane surface. These modes of membrane damage have been related to the toxicity of amyloid peptides and to the activity of antimicrobial peptides. Yang et al. 2022 performed tan all-atom simulations in which membrane-bound amphipathic peptides self-assemble into beta-sheets that subsequently either form stable pores inside the bilayer or drag lipids out of the membrane surface. An analysis of these simulations showed that the acyl tails of lipids interact strongly with non-polar side chains of peptides deposited on the membrane. These strong interactions enable lipids to be dragged out of the bilayer by oligomeric structures accounting for detergent-like damage. They also disturb the orientation of lipid tails in the vicinity of peptides. These distortions are minimized around pore structures. Membrane-bound beta-sheets become twisted with one of their extremities partially penetrating the lipid bilayer. This allows peptides on opposite leaflets to interact and form a long transmembrane beta-sheet that initiates poration. In simulations, where peptides are deposited on a single leaflet, the twist in beta-sheets allows them to penetrate the membrane and form pores (Yang et al. 2022).

The transport reaction is:

ions (in) ions (out).